Reaction: N-(hexadecanoyl)-sphing-4-enine (MNXM1092732) + Phosphatidyl choline(plasmodium,C16:0,C18:0) (MNXM1093826) = Diacylglycerol(plasmodium,C16:0,C18:0) (MNXM1092764) + N-(hexadecanoyl)-sphing-4-enine-1-phosphocholine (MNXM1094128)
Not balanced or not checked.

The same reaction in each source database:
- BiGG: N-(hexadecanoyl)-sphing-4-enine-1-phosphocholine + Diacylglycerol(plasmodium,C16:0,C18:0) = N-(hexadecanoyl)-sphing-4-enine + Phosphatidyl choline(plasmodium,C16:0,C18:0)

Names: SMSg 18 1 16 0 pchol 16 0 18 0

Source identifiers: BiGG SMSg_18_1_16_0_pchol_16_0_18_0
MetaNetX MNXR162707
